WIN 51708
organism not stated, Comparative Toxicogenomics Database, MeSH C086111

Interactions in context:
- WIN 51708 binds to and results in decreased activity of TACR1 protein (PMID 15381058)
